Curated chemical-gene interactions, Comparative Toxicogenomics Database (part 8 of 16)
Organism: Mus musculus

- [the compound co-treated with 2,5,2',5'-tetrachlorobiphenyl co-treated with 2,4,5,2',5'-pentachlorobiphenyl co-treated with 2,2',3',4,4',5-hexachlorobiphenyl co-treated with 2,4,5,2',4',5'-hexachlorobiphenyl co-treated with PCB 180] results in decreased expression of KIF17 mRNA (PMID 25510870)
- [the compound co-treated with 2,5,2',5'-tetrachlorobiphenyl co-treated with 2,4,5,2',5'-pentachlorobiphenyl co-treated with 2,2',3',4,4',5-hexachlorobiphenyl co-treated with 2,4,5,2',4',5'-hexachlorobiphenyl co-treated with PCB 180] results in increased expression of KIF18A mRNA (PMID 25510870)
- [the compound co-treated with 2,5,2',5'-tetrachlorobiphenyl co-treated with 2,4,5,2',5'-pentachlorobiphenyl co-treated with 2,2',3',4,4',5-hexachlorobiphenyl co-treated with 2,4,5,2',4',5'-hexachlorobiphenyl co-treated with PCB 180] results in increased expression of KIF18B mRNA (PMID 25510870)
- [the compound co-treated with 2,5,2',5'-tetrachlorobiphenyl co-treated with 2,4,5,2',5'-pentachlorobiphenyl co-treated with 2,2',3',4,4',5-hexachlorobiphenyl co-treated with 2,4,5,2',4',5'-hexachlorobiphenyl co-treated with PCB 180] results in increased expression of KIF1B mRNA (PMID 25510870)
- [the compound co-treated with 2,5,2',5'-tetrachlorobiphenyl co-treated with 2,4,5,2',5'-pentachlorobiphenyl co-treated with 2,2',3',4,4',5-hexachlorobiphenyl co-treated with 2,4,5,2',4',5'-hexachlorobiphenyl co-treated with PCB 180] results in increased expression of KIF20A mRNA (PMID 25510870)
- [the compound co-treated with 2,5,2',5'-tetrachlorobiphenyl co-treated with 2,4,5,2',5'-pentachlorobiphenyl co-treated with 2,2',3',4,4',5-hexachlorobiphenyl co-treated with 2,4,5,2',4',5'-hexachlorobiphenyl co-treated with PCB 180] results in increased expression of KIF20B mRNA (PMID 25510870)
- [the compound co-treated with 2,5,2',5'-tetrachlorobiphenyl co-treated with 2,4,5,2',5'-pentachlorobiphenyl co-treated with 2,2',3',4,4',5-hexachlorobiphenyl co-treated with 2,4,5,2',4',5'-hexachlorobiphenyl co-treated with PCB 180] results in increased expression of KIF21B mRNA (PMID 25510870)
- [the compound co-treated with 2,5,2',5'-tetrachlorobiphenyl co-treated with 2,4,5,2',5'-pentachlorobiphenyl co-treated with 2,2',3',4,4',5-hexachlorobiphenyl co-treated with 2,4,5,2',4',5'-hexachlorobiphenyl co-treated with PCB 180] results in increased expression of KIF23 mRNA (PMID 25510870)
- [the compound co-treated with 2,5,2',5'-tetrachlorobiphenyl co-treated with 2,4,5,2',5'-pentachlorobiphenyl co-treated with 2,2',3',4,4',5-hexachlorobiphenyl co-treated with 2,4,5,2',4',5'-hexachlorobiphenyl co-treated with PCB 180] results in decreased expression of KIF26B mRNA (PMID 25510870)
- [the compound co-treated with 2,5,2',5'-tetrachlorobiphenyl co-treated with 2,4,5,2',5'-pentachlorobiphenyl co-treated with 2,2',3',4,4',5-hexachlorobiphenyl co-treated with 2,4,5,2',4',5'-hexachlorobiphenyl co-treated with PCB 180] results in increased expression of KIF2C mRNA (PMID 25510870)
- [the compound co-treated with 2,5,2',5'-tetrachlorobiphenyl co-treated with 2,4,5,2',5'-pentachlorobiphenyl co-treated with 2,2',3',4,4',5-hexachlorobiphenyl co-treated with 2,4,5,2',4',5'-hexachlorobiphenyl co-treated with PCB 180] results in increased expression of KIF4 mRNA (PMID 25510870)
- [the compound co-treated with 2,5,2',5'-tetrachlorobiphenyl co-treated with 2,4,5,2',5'-pentachlorobiphenyl co-treated with 2,2',3',4,4',5-hexachlorobiphenyl co-treated with 2,4,5,2',4',5'-hexachlorobiphenyl co-treated with PCB 180] results in increased expression of KIF5A mRNA (PMID 25510870)
- [the compound co-treated with 2,5,2',5'-tetrachlorobiphenyl co-treated with 2,4,5,2',5'-pentachlorobiphenyl co-treated with 2,2',3',4,4',5-hexachlorobiphenyl co-treated with 2,4,5,2',4',5'-hexachlorobiphenyl co-treated with PCB 180] results in increased expression of KIFC1 mRNA (PMID 25510870)
- [the compound co-treated with 2,5,2',5'-tetrachlorobiphenyl co-treated with 2,4,5,2',5'-pentachlorobiphenyl co-treated with 2,2',3',4,4',5-hexachlorobiphenyl co-treated with 2,4,5,2',4',5'-hexachlorobiphenyl co-treated with PCB 180] results in increased expression of KIFC5B mRNA (PMID 25510870)
- [the compound co-treated with 2,5,2',5'-tetrachlorobiphenyl co-treated with 2,4,5,2',5'-pentachlorobiphenyl co-treated with 2,2',3',4,4',5-hexachlorobiphenyl co-treated with 2,4,5,2',4',5'-hexachlorobiphenyl co-treated with PCB 180] results in increased expression of KIN mRNA (PMID 25510870)
- [the compound co-treated with 2,5,2',5'-tetrachlorobiphenyl co-treated with 2,4,5,2',5'-pentachlorobiphenyl co-treated with 2,2',3',4,4',5-hexachlorobiphenyl co-treated with 2,4,5,2',4',5'-hexachlorobiphenyl co-treated with PCB 180] results in increased expression of KIRREL1 mRNA (PMID 25510870)
- [the compound co-treated with 2,5,2',5'-tetrachlorobiphenyl co-treated with 2,4,5,2',5'-pentachlorobiphenyl co-treated with 2,2',3',4,4',5-hexachlorobiphenyl co-treated with 2,4,5,2',4',5'-hexachlorobiphenyl co-treated with PCB 180] results in decreased expression of KISS1 mRNA (PMID 25510870)
- [the compound co-treated with 2,5,2',5'-tetrachlorobiphenyl co-treated with 2,4,5,2',5'-pentachlorobiphenyl co-treated with 2,2',3',4,4',5-hexachlorobiphenyl co-treated with 2,4,5,2',4',5'-hexachlorobiphenyl co-treated with PCB 180] results in increased expression of KLF11 mRNA (PMID 25510870)
- [the compound co-treated with 2,5,2',5'-tetrachlorobiphenyl co-treated with 2,4,5,2',5'-pentachlorobiphenyl co-treated with 2,2',3',4,4',5-hexachlorobiphenyl co-treated with 2,4,5,2',4',5'-hexachlorobiphenyl co-treated with PCB 180] results in increased expression of KLF12 mRNA (PMID 25510870)
- [the compound co-treated with 2,5,2',5'-tetrachlorobiphenyl co-treated with 2,4,5,2',5'-pentachlorobiphenyl co-treated with 2,2',3',4,4',5-hexachlorobiphenyl co-treated with 2,4,5,2',4',5'-hexachlorobiphenyl co-treated with PCB 180] results in increased expression of KLRA15 mRNA (PMID 25510870)
- [the compound co-treated with 2,5,2',5'-tetrachlorobiphenyl co-treated with 2,4,5,2',5'-pentachlorobiphenyl co-treated with 2,2',3',4,4',5-hexachlorobiphenyl co-treated with 2,4,5,2',4',5'-hexachlorobiphenyl co-treated with PCB 180] results in increased expression of KLRA16 mRNA (PMID 25510870)
- [the compound co-treated with 2,5,2',5'-tetrachlorobiphenyl co-treated with 2,4,5,2',5'-pentachlorobiphenyl co-treated with 2,2',3',4,4',5-hexachlorobiphenyl co-treated with 2,4,5,2',4',5'-hexachlorobiphenyl co-treated with PCB 180] results in increased expression of KLRA22 mRNA (PMID 25510870)
- [the compound co-treated with 2,5,2',5'-tetrachlorobiphenyl co-treated with 2,4,5,2',5'-pentachlorobiphenyl co-treated with 2,2',3',4,4',5-hexachlorobiphenyl co-treated with 2,4,5,2',4',5'-hexachlorobiphenyl co-treated with PCB 180] results in increased expression of KLRA23 mRNA (PMID 25510870)
- [the compound co-treated with 2,5,2',5'-tetrachlorobiphenyl co-treated with 2,4,5,2',5'-pentachlorobiphenyl co-treated with 2,2',3',4,4',5-hexachlorobiphenyl co-treated with 2,4,5,2',4',5'-hexachlorobiphenyl co-treated with PCB 180] results in increased expression of KLRA7 mRNA (PMID 25510870)
- [the compound co-treated with 2,5,2',5'-tetrachlorobiphenyl co-treated with 2,4,5,2',5'-pentachlorobiphenyl co-treated with 2,2',3',4,4',5-hexachlorobiphenyl co-treated with 2,4,5,2',4',5'-hexachlorobiphenyl co-treated with PCB 180] results in decreased expression of KNDC1 mRNA (PMID 25510870)
- [the compound co-treated with 2,5,2',5'-tetrachlorobiphenyl co-treated with 2,4,5,2',5'-pentachlorobiphenyl co-treated with 2,2',3',4,4',5-hexachlorobiphenyl co-treated with 2,4,5,2',4',5'-hexachlorobiphenyl co-treated with PCB 180] results in increased expression of KNSTRN mRNA (PMID 25510870)
- [the compound co-treated with 2,5,2',5'-tetrachlorobiphenyl co-treated with 2,4,5,2',5'-pentachlorobiphenyl co-treated with 2,2',3',4,4',5-hexachlorobiphenyl co-treated with 2,4,5,2',4',5'-hexachlorobiphenyl co-treated with PCB 180] results in increased expression of KNTC1 mRNA (PMID 25510870)
- [the compound co-treated with 2,5,2',5'-tetrachlorobiphenyl co-treated with 2,4,5,2',5'-pentachlorobiphenyl co-treated with 2,2',3',4,4',5-hexachlorobiphenyl co-treated with 2,4,5,2',4',5'-hexachlorobiphenyl co-treated with PCB 180] results in increased expression of KPNA2 mRNA (PMID 25510870)
- [the compound co-treated with 2,5,2',5'-tetrachlorobiphenyl co-treated with 2,4,5,2',5'-pentachlorobiphenyl co-treated with 2,2',3',4,4',5-hexachlorobiphenyl co-treated with 2,4,5,2',4',5'-hexachlorobiphenyl co-treated with PCB 180] results in decreased expression of KRT71 mRNA (PMID 25510870)
- [the compound co-treated with 2,5,2',5'-tetrachlorobiphenyl co-treated with 2,4,5,2',5'-pentachlorobiphenyl co-treated with 2,2',3',4,4',5-hexachlorobiphenyl co-treated with 2,4,5,2',4',5'-hexachlorobiphenyl co-treated with PCB 180] results in decreased expression of KRT78 mRNA (PMID 25510870)
- [the compound co-treated with 2,5,2',5'-tetrachlorobiphenyl co-treated with 2,4,5,2',5'-pentachlorobiphenyl co-treated with 2,2',3',4,4',5-hexachlorobiphenyl co-treated with 2,4,5,2',4',5'-hexachlorobiphenyl co-treated with PCB 180] results in decreased expression of KRT85 mRNA (PMID 25510870)
- [the compound co-treated with 2,5,2',5'-tetrachlorobiphenyl co-treated with 2,4,5,2',5'-pentachlorobiphenyl co-treated with 2,2',3',4,4',5-hexachlorobiphenyl co-treated with 2,4,5,2',4',5'-hexachlorobiphenyl co-treated with PCB 180] results in decreased expression of KRTAP19-4 mRNA (PMID 25510870)
- [the compound co-treated with 2,5,2',5'-tetrachlorobiphenyl co-treated with 2,4,5,2',5'-pentachlorobiphenyl co-treated with 2,2',3',4,4',5-hexachlorobiphenyl co-treated with 2,4,5,2',4',5'-hexachlorobiphenyl co-treated with PCB 180] results in decreased expression of KSR2 mRNA (PMID 25510870)
- [the compound co-treated with 2,5,2',5'-tetrachlorobiphenyl co-treated with 2,4,5,2',5'-pentachlorobiphenyl co-treated with 2,2',3',4,4',5-hexachlorobiphenyl co-treated with 2,4,5,2',4',5'-hexachlorobiphenyl co-treated with PCB 180] results in increased expression of L1TD1 mRNA (PMID 25510870)
- [the compound co-treated with 2,5,2',5'-tetrachlorobiphenyl co-treated with 2,4,5,2',5'-pentachlorobiphenyl co-treated with 2,2',3',4,4',5-hexachlorobiphenyl co-treated with 2,4,5,2',4',5'-hexachlorobiphenyl co-treated with PCB 180] results in increased expression of L3MBTL4 mRNA (PMID 25510870)
- [the compound co-treated with 2,5,2',5'-tetrachlorobiphenyl co-treated with 2,4,5,2',5'-pentachlorobiphenyl co-treated with 2,2',3',4,4',5-hexachlorobiphenyl co-treated with 2,4,5,2',4',5'-hexachlorobiphenyl co-treated with PCB 180] results in decreased expression of LANCL3 mRNA (PMID 25510870)
- [the compound co-treated with 2,5,2',5'-tetrachlorobiphenyl co-treated with 2,4,5,2',5'-pentachlorobiphenyl co-treated with 2,2',3',4,4',5-hexachlorobiphenyl co-treated with 2,4,5,2',4',5'-hexachlorobiphenyl co-treated with PCB 180] results in increased expression of LARP7 mRNA (PMID 25510870)
- [the compound co-treated with 2,5,2',5'-tetrachlorobiphenyl co-treated with 2,4,5,2',5'-pentachlorobiphenyl co-treated with 2,2',3',4,4',5-hexachlorobiphenyl co-treated with 2,4,5,2',4',5'-hexachlorobiphenyl co-treated with PCB 180] results in increased expression of LBR mRNA (PMID 25510870)
- [the compound co-treated with 2,5,2',5'-tetrachlorobiphenyl co-treated with 2,4,5,2',5'-pentachlorobiphenyl co-treated with 2,2',3',4,4',5-hexachlorobiphenyl co-treated with 2,4,5,2',4',5'-hexachlorobiphenyl co-treated with PCB 180] results in increased expression of LCA5 mRNA (PMID 25510870)
- [the compound co-treated with 2,5,2',5'-tetrachlorobiphenyl co-treated with 2,4,5,2',5'-pentachlorobiphenyl co-treated with 2,2',3',4,4',5-hexachlorobiphenyl co-treated with 2,4,5,2',4',5'-hexachlorobiphenyl co-treated with PCB 180] results in decreased expression of LCE1L mRNA (PMID 25510870)
- [the compound co-treated with 2,5,2',5'-tetrachlorobiphenyl co-treated with 2,4,5,2',5'-pentachlorobiphenyl co-treated with 2,2',3',4,4',5-hexachlorobiphenyl co-treated with 2,4,5,2',4',5'-hexachlorobiphenyl co-treated with PCB 180] results in decreased expression of LCN12 mRNA (PMID 25510870)
- [the compound co-treated with 2,5,2',5'-tetrachlorobiphenyl co-treated with 2,4,5,2',5'-pentachlorobiphenyl co-treated with 2,2',3',4,4',5-hexachlorobiphenyl co-treated with 2,4,5,2',4',5'-hexachlorobiphenyl co-treated with PCB 180] results in decreased expression of LDB3 mRNA (PMID 25510870)
- [the compound co-treated with 2,5,2',5'-tetrachlorobiphenyl co-treated with 2,4,5,2',5'-pentachlorobiphenyl co-treated with 2,2',3',4,4',5-hexachlorobiphenyl co-treated with 2,4,5,2',4',5'-hexachlorobiphenyl co-treated with PCB 180] results in increased expression of LEF1 mRNA (PMID 25510870)
- [the compound co-treated with 2,5,2',5'-tetrachlorobiphenyl co-treated with 2,4,5,2',5'-pentachlorobiphenyl co-treated with 2,2',3',4,4',5-hexachlorobiphenyl co-treated with 2,4,5,2',4',5'-hexachlorobiphenyl co-treated with PCB 180] results in decreased expression of LEPR mRNA (PMID 25510870)
- [the compound co-treated with 2,5,2',5'-tetrachlorobiphenyl co-treated with 2,4,5,2',5'-pentachlorobiphenyl co-treated with 2,2',3',4,4',5-hexachlorobiphenyl co-treated with 2,4,5,2',4',5'-hexachlorobiphenyl co-treated with PCB 180] results in decreased expression of LGR6 mRNA (PMID 25510870)
- [the compound co-treated with 2,5,2',5'-tetrachlorobiphenyl co-treated with 2,4,5,2',5'-pentachlorobiphenyl co-treated with 2,2',3',4,4',5-hexachlorobiphenyl co-treated with 2,4,5,2',4',5'-hexachlorobiphenyl co-treated with PCB 180] results in increased expression of LHX1 mRNA (PMID 25510870)
- [the compound co-treated with 2,5,2',5'-tetrachlorobiphenyl co-treated with 2,4,5,2',5'-pentachlorobiphenyl co-treated with 2,2',3',4,4',5-hexachlorobiphenyl co-treated with 2,4,5,2',4',5'-hexachlorobiphenyl co-treated with PCB 180] results in increased expression of LIAS mRNA (PMID 25510870)
- [the compound co-treated with 2,5,2',5'-tetrachlorobiphenyl co-treated with 2,4,5,2',5'-pentachlorobiphenyl co-treated with 2,2',3',4,4',5-hexachlorobiphenyl co-treated with 2,4,5,2',4',5'-hexachlorobiphenyl co-treated with PCB 180] results in increased expression of LILRA6 mRNA (PMID 25510870)
- [the compound co-treated with 2,5,2',5'-tetrachlorobiphenyl co-treated with 2,4,5,2',5'-pentachlorobiphenyl co-treated with 2,2',3',4,4',5-hexachlorobiphenyl co-treated with 2,4,5,2',4',5'-hexachlorobiphenyl co-treated with PCB 180] results in decreased expression of LIN7A mRNA (PMID 25510870)
- [the compound co-treated with 2,5,2',5'-tetrachlorobiphenyl co-treated with 2,4,5,2',5'-pentachlorobiphenyl co-treated with 2,2',3',4,4',5-hexachlorobiphenyl co-treated with 2,4,5,2',4',5'-hexachlorobiphenyl co-treated with PCB 180] results in decreased expression of LIN7B mRNA (PMID 25510870)
- [the compound co-treated with 2,5,2',5'-tetrachlorobiphenyl co-treated with 2,4,5,2',5'-pentachlorobiphenyl co-treated with 2,2',3',4,4',5-hexachlorobiphenyl co-treated with 2,4,5,2',4',5'-hexachlorobiphenyl co-treated with PCB 180] results in decreased expression of LMBRD2 mRNA (PMID 25510870)
- [the compound co-treated with 2,5,2',5'-tetrachlorobiphenyl co-treated with 2,4,5,2',5'-pentachlorobiphenyl co-treated with 2,2',3',4,4',5-hexachlorobiphenyl co-treated with 2,4,5,2',4',5'-hexachlorobiphenyl co-treated with PCB 180] results in increased expression of LMNB1 mRNA (PMID 25510870)
- [the compound co-treated with 2,5,2',5'-tetrachlorobiphenyl co-treated with 2,4,5,2',5'-pentachlorobiphenyl co-treated with 2,2',3',4,4',5-hexachlorobiphenyl co-treated with 2,4,5,2',4',5'-hexachlorobiphenyl co-treated with PCB 180] results in decreased expression of LMNTD2 mRNA (PMID 25510870)
- [the compound co-treated with 2,5,2',5'-tetrachlorobiphenyl co-treated with 2,4,5,2',5'-pentachlorobiphenyl co-treated with 2,2',3',4,4',5-hexachlorobiphenyl co-treated with 2,4,5,2',4',5'-hexachlorobiphenyl co-treated with PCB 180] results in decreased expression of LOXHD1 mRNA (PMID 25510870)
- [the compound co-treated with 2,5,2',5'-tetrachlorobiphenyl co-treated with 2,4,5,2',5'-pentachlorobiphenyl co-treated with 2,2',3',4,4',5-hexachlorobiphenyl co-treated with 2,4,5,2',4',5'-hexachlorobiphenyl co-treated with PCB 180] results in increased expression of LPAR2 mRNA (PMID 25510870)
- [the compound co-treated with 2,5,2',5'-tetrachlorobiphenyl co-treated with 2,4,5,2',5'-pentachlorobiphenyl co-treated with 2,2',3',4,4',5-hexachlorobiphenyl co-treated with 2,4,5,2',4',5'-hexachlorobiphenyl co-treated with PCB 180] affects the expression of LRBA mRNA (PMID 25510870)
- [the compound co-treated with 2,5,2',5'-tetrachlorobiphenyl co-treated with 2,4,5,2',5'-pentachlorobiphenyl co-treated with 2,2',3',4,4',5-hexachlorobiphenyl co-treated with 2,4,5,2',4',5'-hexachlorobiphenyl co-treated with PCB 180] results in decreased expression of LRRC26 mRNA (PMID 25510870)
- [the compound co-treated with 2,5,2',5'-tetrachlorobiphenyl co-treated with 2,4,5,2',5'-pentachlorobiphenyl co-treated with 2,2',3',4,4',5-hexachlorobiphenyl co-treated with 2,4,5,2',4',5'-hexachlorobiphenyl co-treated with PCB 180] results in decreased expression of LRRC34 mRNA (PMID 25510870)
- [the compound co-treated with 2,5,2',5'-tetrachlorobiphenyl co-treated with 2,4,5,2',5'-pentachlorobiphenyl co-treated with 2,2',3',4,4',5-hexachlorobiphenyl co-treated with 2,4,5,2',4',5'-hexachlorobiphenyl co-treated with PCB 180] results in decreased expression of LRRC37A mRNA (PMID 25510870)
- [the compound co-treated with 2,5,2',5'-tetrachlorobiphenyl co-treated with 2,4,5,2',5'-pentachlorobiphenyl co-treated with 2,2',3',4,4',5-hexachlorobiphenyl co-treated with 2,4,5,2',4',5'-hexachlorobiphenyl co-treated with PCB 180] results in increased expression of LRRC55 mRNA (PMID 25510870)
- [the compound co-treated with 2,5,2',5'-tetrachlorobiphenyl co-treated with 2,4,5,2',5'-pentachlorobiphenyl co-treated with 2,2',3',4,4',5-hexachlorobiphenyl co-treated with 2,4,5,2',4',5'-hexachlorobiphenyl co-treated with PCB 180] results in increased expression of LRRC72 mRNA (PMID 25510870)
- [the compound co-treated with 2,5,2',5'-tetrachlorobiphenyl co-treated with 2,4,5,2',5'-pentachlorobiphenyl co-treated with 2,2',3',4,4',5-hexachlorobiphenyl co-treated with 2,4,5,2',4',5'-hexachlorobiphenyl co-treated with PCB 180] results in increased expression of LRRN3 mRNA (PMID 25510870)
- [the compound co-treated with 2,5,2',5'-tetrachlorobiphenyl co-treated with 2,4,5,2',5'-pentachlorobiphenyl co-treated with 2,2',3',4,4',5-hexachlorobiphenyl co-treated with 2,4,5,2',4',5'-hexachlorobiphenyl co-treated with PCB 180] results in decreased expression of LRRTM3 mRNA (PMID 25510870)
- [the compound co-treated with 2,5,2',5'-tetrachlorobiphenyl co-treated with 2,4,5,2',5'-pentachlorobiphenyl co-treated with 2,2',3',4,4',5-hexachlorobiphenyl co-treated with 2,4,5,2',4',5'-hexachlorobiphenyl co-treated with PCB 180] results in decreased expression of LTA mRNA (PMID 25510870)
- [the compound co-treated with 2,5,2',5'-tetrachlorobiphenyl co-treated with 2,4,5,2',5'-pentachlorobiphenyl co-treated with 2,2',3',4,4',5-hexachlorobiphenyl co-treated with 2,4,5,2',4',5'-hexachlorobiphenyl co-treated with PCB 180] results in increased expression of LTN1 mRNA (PMID 25510870)
- [the compound co-treated with 2,5,2',5'-tetrachlorobiphenyl co-treated with 2,4,5,2',5'-pentachlorobiphenyl co-treated with 2,2',3',4,4',5-hexachlorobiphenyl co-treated with 2,4,5,2',4',5'-hexachlorobiphenyl co-treated with PCB 180] results in decreased expression of LURAP1 mRNA (PMID 25510870)
- [the compound co-treated with 2,5,2',5'-tetrachlorobiphenyl co-treated with 2,4,5,2',5'-pentachlorobiphenyl co-treated with 2,2',3',4,4',5-hexachlorobiphenyl co-treated with 2,4,5,2',4',5'-hexachlorobiphenyl co-treated with PCB 180] results in increased expression of LURAP1L mRNA (PMID 25510870)
- [the compound co-treated with 2,5,2',5'-tetrachlorobiphenyl co-treated with 2,4,5,2',5'-pentachlorobiphenyl co-treated with 2,2',3',4,4',5-hexachlorobiphenyl co-treated with 2,4,5,2',4',5'-hexachlorobiphenyl co-treated with PCB 180] results in decreased expression of LYNX1 mRNA (PMID 25510870)
- [the compound co-treated with 2,5,2',5'-tetrachlorobiphenyl co-treated with 2,4,5,2',5'-pentachlorobiphenyl co-treated with 2,2',3',4,4',5-hexachlorobiphenyl co-treated with 2,4,5,2',4',5'-hexachlorobiphenyl co-treated with PCB 180] results in decreased expression of LYPD1 mRNA (PMID 25510870)
- [the compound co-treated with 2,5,2',5'-tetrachlorobiphenyl co-treated with 2,4,5,2',5'-pentachlorobiphenyl co-treated with 2,2',3',4,4',5-hexachlorobiphenyl co-treated with 2,4,5,2',4',5'-hexachlorobiphenyl co-treated with PCB 180] results in increased expression of MAB21L1 mRNA (PMID 25510870)
- [the compound co-treated with 2,5,2',5'-tetrachlorobiphenyl co-treated with 2,4,5,2',5'-pentachlorobiphenyl co-treated with 2,2',3',4,4',5-hexachlorobiphenyl co-treated with 2,4,5,2',4',5'-hexachlorobiphenyl co-treated with PCB 180] results in increased expression of MAB21L2 mRNA (PMID 25510870)
- [the compound co-treated with 2,5,2',5'-tetrachlorobiphenyl co-treated with 2,4,5,2',5'-pentachlorobiphenyl co-treated with 2,2',3',4,4',5-hexachlorobiphenyl co-treated with 2,4,5,2',4',5'-hexachlorobiphenyl co-treated with PCB 180] results in decreased expression of MACROD1 mRNA (PMID 25510870)
- [the compound co-treated with 2,5,2',5'-tetrachlorobiphenyl co-treated with 2,4,5,2',5'-pentachlorobiphenyl co-treated with 2,2',3',4,4',5-hexachlorobiphenyl co-treated with 2,4,5,2',4',5'-hexachlorobiphenyl co-treated with PCB 180] results in decreased expression of MACROD2 mRNA (PMID 25510870)
- [the compound co-treated with 2,5,2',5'-tetrachlorobiphenyl co-treated with 2,4,5,2',5'-pentachlorobiphenyl co-treated with 2,2',3',4,4',5-hexachlorobiphenyl co-treated with 2,4,5,2',4',5'-hexachlorobiphenyl co-treated with PCB 180] results in increased expression of MAD2L1 mRNA (PMID 25510870)
- [the compound co-treated with 2,5,2',5'-tetrachlorobiphenyl co-treated with 2,4,5,2',5'-pentachlorobiphenyl co-treated with 2,2',3',4,4',5-hexachlorobiphenyl co-treated with 2,4,5,2',4',5'-hexachlorobiphenyl co-treated with PCB 180] results in increased expression of MAGEB16 mRNA (PMID 25510870)
- [the compound co-treated with 2,5,2',5'-tetrachlorobiphenyl co-treated with 2,4,5,2',5'-pentachlorobiphenyl co-treated with 2,2',3',4,4',5-hexachlorobiphenyl co-treated with 2,4,5,2',4',5'-hexachlorobiphenyl co-treated with PCB 180] results in increased expression of MAGI1 mRNA (PMID 25510870)
- [the compound co-treated with 2,5,2',5'-tetrachlorobiphenyl co-treated with 2,4,5,2',5'-pentachlorobiphenyl co-treated with 2,2',3',4,4',5-hexachlorobiphenyl co-treated with 2,4,5,2',4',5'-hexachlorobiphenyl co-treated with PCB 180] results in increased expression of MAGIX mRNA (PMID 25510870)
- [the compound co-treated with 2,5,2',5'-tetrachlorobiphenyl co-treated with 2,4,5,2',5'-pentachlorobiphenyl co-treated with 2,2',3',4,4',5-hexachlorobiphenyl co-treated with 2,4,5,2',4',5'-hexachlorobiphenyl co-treated with PCB 180] results in decreased expression of MAL2 mRNA (PMID 25510870)
- [the compound co-treated with 2,5,2',5'-tetrachlorobiphenyl co-treated with 2,4,5,2',5'-pentachlorobiphenyl co-treated with 2,2',3',4,4',5-hexachlorobiphenyl co-treated with 2,4,5,2',4',5'-hexachlorobiphenyl co-treated with PCB 180] results in increased expression of MAMSTR mRNA (PMID 25510870)
- [the compound co-treated with 2,5,2',5'-tetrachlorobiphenyl co-treated with 2,4,5,2',5'-pentachlorobiphenyl co-treated with 2,2',3',4,4',5-hexachlorobiphenyl co-treated with 2,4,5,2',4',5'-hexachlorobiphenyl co-treated with PCB 180] results in decreased expression of MAN1A mRNA (PMID 25510870)
- [the compound co-treated with 2,5,2',5'-tetrachlorobiphenyl co-treated with 2,4,5,2',5'-pentachlorobiphenyl co-treated with 2,2',3',4,4',5-hexachlorobiphenyl co-treated with 2,4,5,2',4',5'-hexachlorobiphenyl co-treated with PCB 180] results in increased expression of MANBAL mRNA (PMID 25510870)
- [the compound co-treated with 2,5,2',5'-tetrachlorobiphenyl co-treated with 2,4,5,2',5'-pentachlorobiphenyl co-treated with 2,2',3',4,4',5-hexachlorobiphenyl co-treated with 2,4,5,2',4',5'-hexachlorobiphenyl co-treated with PCB 180] results in increased expression of MAP1B mRNA (PMID 25510870)
- [the compound co-treated with 2,5,2',5'-tetrachlorobiphenyl co-treated with 2,4,5,2',5'-pentachlorobiphenyl co-treated with 2,2',3',4,4',5-hexachlorobiphenyl co-treated with 2,4,5,2',4',5'-hexachlorobiphenyl co-treated with PCB 180] results in increased expression of MAP3K1 mRNA (PMID 25510870)
- [the compound co-treated with 2,5,2',5'-tetrachlorobiphenyl co-treated with 2,4,5,2',5'-pentachlorobiphenyl co-treated with 2,2',3',4,4',5-hexachlorobiphenyl co-treated with 2,4,5,2',4',5'-hexachlorobiphenyl co-treated with PCB 180] results in increased expression of MAP6 mRNA (PMID 25510870)
- [the compound co-treated with 2,5,2',5'-tetrachlorobiphenyl co-treated with 2,4,5,2',5'-pentachlorobiphenyl co-treated with 2,2',3',4,4',5-hexachlorobiphenyl co-treated with 2,4,5,2',4',5'-hexachlorobiphenyl co-treated with PCB 180] results in decreased expression of MAP7 mRNA (PMID 25510870)
- [the compound co-treated with 2,5,2',5'-tetrachlorobiphenyl co-treated with 2,4,5,2',5'-pentachlorobiphenyl co-treated with 2,2',3',4,4',5-hexachlorobiphenyl co-treated with 2,4,5,2',4',5'-hexachlorobiphenyl co-treated with PCB 180] results in decreased expression of MAP7D2 mRNA (PMID 25510870)
- [the compound co-treated with 2,5,2',5'-tetrachlorobiphenyl co-treated with 2,4,5,2',5'-pentachlorobiphenyl co-treated with 2,2',3',4,4',5-hexachlorobiphenyl co-treated with 2,4,5,2',4',5'-hexachlorobiphenyl co-treated with PCB 180] results in increased expression of MAP7D3 mRNA (PMID 25510870)
- [the compound co-treated with 2,5,2',5'-tetrachlorobiphenyl co-treated with 2,4,5,2',5'-pentachlorobiphenyl co-treated with 2,2',3',4,4',5-hexachlorobiphenyl co-treated with 2,4,5,2',4',5'-hexachlorobiphenyl co-treated with PCB 180] results in increased expression of MARCHF5 mRNA (PMID 25510870)
- [the compound co-treated with 2,5,2',5'-tetrachlorobiphenyl co-treated with 2,4,5,2',5'-pentachlorobiphenyl co-treated with 2,2',3',4,4',5-hexachlorobiphenyl co-treated with 2,4,5,2',4',5'-hexachlorobiphenyl co-treated with PCB 180] results in decreased expression of MAS1 mRNA (PMID 25510870)
- [the compound co-treated with 2,5,2',5'-tetrachlorobiphenyl co-treated with 2,4,5,2',5'-pentachlorobiphenyl co-treated with 2,2',3',4,4',5-hexachlorobiphenyl co-treated with 2,4,5,2',4',5'-hexachlorobiphenyl co-treated with PCB 180] results in increased expression of MASP2 mRNA (PMID 25510870)
- [the compound co-treated with 2,5,2',5'-tetrachlorobiphenyl co-treated with 2,4,5,2',5'-pentachlorobiphenyl co-treated with 2,2',3',4,4',5-hexachlorobiphenyl co-treated with 2,4,5,2',4',5'-hexachlorobiphenyl co-treated with PCB 180] results in increased expression of MBNL3 mRNA (PMID 25510870)
- [the compound co-treated with 2,5,2',5'-tetrachlorobiphenyl co-treated with 2,4,5,2',5'-pentachlorobiphenyl co-treated with 2,2',3',4,4',5-hexachlorobiphenyl co-treated with 2,4,5,2',4',5'-hexachlorobiphenyl co-treated with PCB 180] results in increased expression of MBOAT4 mRNA (PMID 25510870)
- [the compound co-treated with 2,5,2',5'-tetrachlorobiphenyl co-treated with 2,4,5,2',5'-pentachlorobiphenyl co-treated with 2,2',3',4,4',5-hexachlorobiphenyl co-treated with 2,4,5,2',4',5'-hexachlorobiphenyl co-treated with PCB 180] results in increased expression of MBTD1 mRNA (PMID 25510870)
- [the compound co-treated with 2,5,2',5'-tetrachlorobiphenyl co-treated with 2,4,5,2',5'-pentachlorobiphenyl co-treated with 2,2',3',4,4',5-hexachlorobiphenyl co-treated with 2,4,5,2',4',5'-hexachlorobiphenyl co-treated with PCB 180] results in decreased expression of MCF2L mRNA (PMID 25510870)
- [the compound co-treated with 2,5,2',5'-tetrachlorobiphenyl co-treated with 2,4,5,2',5'-pentachlorobiphenyl co-treated with 2,2',3',4,4',5-hexachlorobiphenyl co-treated with 2,4,5,2',4',5'-hexachlorobiphenyl co-treated with PCB 180] results in increased expression of MCM10 mRNA (PMID 25510870)
- [the compound co-treated with 2,5,2',5'-tetrachlorobiphenyl co-treated with 2,4,5,2',5'-pentachlorobiphenyl co-treated with 2,2',3',4,4',5-hexachlorobiphenyl co-treated with 2,4,5,2',4',5'-hexachlorobiphenyl co-treated with PCB 180] results in increased expression of MCM2 mRNA (PMID 25510870)
- [the compound co-treated with 2,5,2',5'-tetrachlorobiphenyl co-treated with 2,4,5,2',5'-pentachlorobiphenyl co-treated with 2,2',3',4,4',5-hexachlorobiphenyl co-treated with 2,4,5,2',4',5'-hexachlorobiphenyl co-treated with PCB 180] results in increased expression of MCM3 mRNA (PMID 25510870)
- [the compound co-treated with 2,5,2',5'-tetrachlorobiphenyl co-treated with 2,4,5,2',5'-pentachlorobiphenyl co-treated with 2,2',3',4,4',5-hexachlorobiphenyl co-treated with 2,4,5,2',4',5'-hexachlorobiphenyl co-treated with PCB 180] results in increased expression of MCM4 mRNA (PMID 25510870)
- [the compound co-treated with 2,5,2',5'-tetrachlorobiphenyl co-treated with 2,4,5,2',5'-pentachlorobiphenyl co-treated with 2,2',3',4,4',5-hexachlorobiphenyl co-treated with 2,4,5,2',4',5'-hexachlorobiphenyl co-treated with PCB 180] results in increased expression of MCM5 mRNA (PMID 25510870)

Compound: 2,4,4'-trichlorobiphenyl (MeSH C081766)
